Organisms with evidence: Cupriavidus sp. PS12, Rhizorhabdus wittichii RW1, Pseudomonas nitroreducens
Source: MetaCyc
The source copy stores no step order; order and directions below are inferred from shared metabolites.

Reactions in order:
1. H+ + dibenzofuran + NADH + oxygen => 2,2',3-trihydroxybiphenyl + NAD+ (EC 1.14.12.-)
   enzyme: dibenzofuran 4,4a-dioxygenase, gene not recorded (protein dioxin dioxygenase α subunit + dioxin dioxygenase β subunit)
   enzyme: dibenzofuran 4,4a-dioxygenase [Cupriavidus sp. PS12], encoded by tecA2 (O24677) + tecA1 (O24676) + tecA3 (O24678) + tecA4 (O24679)
   enzyme: dibenzofuran 4,4a-dioxygenase [Sphingomonas wittichii], encoded by dxnA2, dxnA1
2. 2,2',3-trihydroxybiphenyl + oxygen => (2Z,2E)-2-hydroxy-6-oxo-6-(2-hydroxyphenyl)-hexa-2,4-dienoate + H+ (EC 1.13.11.-)
   enzyme: 2,2',3-trihydroxybiphenyl-1,2-dioxygenase [Pseudomonas nitroreducens], encoded by hbpC (O06646)
   enzyme: 2,2',3-trihydroxybiphenyl dioxygenase, gene not recorded
   enzyme: 2,2',3-trihydroxybiphenyl dioxygenase [Sphingomonas wittichii], encoded by dbfB
3. (2Z,2E)-2-hydroxy-6-oxo-6-(2-hydroxyphenyl)-hexa-2,4-dienoate + H2O => (2Z)-2-hydroxypenta-2,4-dienoate + salicylate + H+ (EC 3.7.1.8)
   enzyme: 2-hydroxy-6-oxo-6-phenyl-2,4-hexadienoic acid hydrolase, gene not recorded (protein H1 subunit of 2-hydroxy-6-oxo-6-phenyl-2,4-hexadienoic acid hydrolase + H2 subunit of 2-hydroxy-6-oxo-6-phenyl-2,4-hexadienoic acid hydrolase)
   enzyme: 2-hydroxy-6-oxo-6-(2-hydroxyphenyl)-hexa-2,4-dienoate hydrolase [Pseudomonas nitroreducens], encoded by hbpD (O06648)

Genes (9): tecA2, tecA1, tecA3, tecA4, dxnA2, dxnA1, hbpC, dbfB, hbpD

This is the pathway dibenzofuran degradation

Identifier: P662-PWY
Pathway class: Aromatic Compound Degradation
Expected taxonomic range: Pseudomonadota; Actinobacteria
